Relations of Homo sapiens MALT1 in Comparative Toxicogenomics Database, through Pathway Commons
Gene-to-gene relations here were derived automatically, often by joining two papers through a shared chemical. They need not mean that one gene acts on the other.

MALT1 has its expression controlled by NOG [PMID 27188386].
MALT1 is affected by (-)-epigallocatechin 3-gallate [PMID 22079256]; 17beta-hydroxy-5alpha-androstan-3-one [PMID 29581250]; 5-fluorouracil [PMID 15109396]; Arsenic [PMID 18414638, 19945496]; Copper [PMID 30911355]; FR900359 [PMID 37730182]; L-ascorbic acid [PMID 17639512]; LY294002 [PMID 21173233]; Lactic Acid [PMID 30851411]; Resveratrol [PMID 23557933]; Selenium [PMID 19244175]; acrolein [PMID 32699268]; aflatoxin B1 [PMID 19770486, 27153756]; all-trans-retinoic acid [PMID 33167477]; alpha-pinene [PMID 32699268]; aristolochic acid A [PMID 33212167]; benzo[a]pyrene diol epoxide I [PMID 19150397]; bisphenol A [PMID 31601247]; butanal [PMID 26079696]; caffeine [PMID 35688186]; calcitriol [PMID 21592394]; chelator [PMID 30911355]; cisplatin [PMID 27392435]; cobalt dichloride [PMID 19376846]; cyclosporin A [PMID 20106945, 22147139, 27989131].
MALT1 is affected by dicrotophos [PMID 28302478]; dorsomorphin [PMID 27188386]; doxorubicin [PMID 29803840]; lead(0) [PMID 28903495]; methotrexate [PMID 17400583]; methylmercury chloride [PMID 23103053, 28001369]; o-anisidine [PMID 28089782]; ozone [PMID 32699268]; paraquat [PMID 32680482, 34097952]; pentanal [PMID 26079696]; perfluorooctane-1-sulfonic acid [PMID 27153767, 37528559]; phenylmercury acetate [PMID 26272509, 27188386]; polychlorobiphenyl [PMID 21334430]; potassium chromate [PMID 22079256]; protein kinase inhibitor [PMID 21173233]; quercetin [PMID 17639512, 21632981]; tebufenpyrad [PMID 33512557]; temozolomide [PMID 31758290]; testosterone [PMID 21592394]; valproic acid [PMID 23179753, 24935251, 25979313, 26272509, 27188386]; volatile organic compound [PMID 32699268]; zoledronic acid [PMID 24714768].